Nucleotide Salvage Pathway in Escherichia coli O26:H11 str. 11368
Subsystem of iECO26_1355, a genome-scale metabolic model of Escherichia coli O26:H11 str. 11368. It holds 140 reactions and 77 genes.

- 2',3'-Cyclic UMP + H2O -> 3 UMP + H+ in the periplasm. 2',3'-cyclic-nucleotide phosphodiesterase (UMP) (periplasm) (EC 3.1.4.16), encoded by cpdB.
- 3 UMP + H2O -> Phosphate + Uridine in the periplasm. 3'-nucleotidase (UMP) (periplasm) (EC 3.1.3.6), encoded by cpdB.
- 2',3'-Cyclic CMP + H2O -> 3 CMP + H+ in the periplasm. 2',3'-cyclic-nucleotide phosphodiesterase (CMP) (periplasm) (EC 3.1.4.16), encoded by cpdB.
- 3 CMP + H2O -> Cytidine + Phosphate in the periplasm. 3'-nucleotidase (CMP) (periplasm) (EC 3.1.3.6), encoded by cpdB.
- 2',3'-Cyclic AMP + H2O -> 3 AMP + H+ in the periplasm. 2',3'-cyclic-nucleotide phosphodiesterase (AMP) (periplasm) (EC 3.1.4.16), encoded by cpdB.
- 3 AMP + H2O -> Adenosine + Phosphate in the periplasm. 3'-nucleotidase (AMP) (periplasm) (EC 3.1.3.6), encoded by cpdB.
- 2',3'-Cyclic GMP + H2O -> Guanosine 3 phosphate + H+ in the periplasm. 2',3'-cyclic-nucleotide phosphodiesterase (GMP) (periplasm) (EC 3.1.4.16), encoded by cpdB.
- Guanosine 3 phosphate + H2O -> Guanosine + Phosphate in the periplasm. 3'-nucleotidase (GMP) (periplasm) (EC 3.1.3.6), encoded by cpdB.
- AMP + ATP <-> 2 ADP in the cytosol. Adenylate kinase (EC 2.7.4.3), encoded by adk.
- AMP + GTP <-> ADP + GDP in the cytosol. Adentylate kinase (GTP) (EC 2.7.4.10, 2.7.4.4), encoded by adk.
- ATP -> CAMP + Diphosphate in the cytosol. Adenylate cyclase (EC 4.6.1.1), encoded by cyaA.
- CAMP + H2O -> AMP + H+ in the cytosol. 3',5'-cyclic-nucleotide phosphodiesterase (EC 3.1.4.53, 3.1.4.17), encoded by dos.
- ADPribose + H2O -> AMP + 2 H+ + Alpha-D-Ribose 5-phosphate in the cytosol. ADPribose diphosphatase (EC 3.6.1.13), encoded by nudE or nudF.
- AMP + H2O -> Adenine + Alpha-D-Ribose 5-phosphate in the cytosol. AMP nucleosidase (EC 3.2.2.4), encoded by amn.
- Adenine + H2O + H+ -> Hypoxanthine + Ammonium in the cytosol. Adenine deaminase (EC 3.5.4.2), encoded by ade.
- H2O + Hypoxanthine + NAD+ -> H+ + NADH + Xanthine in the cytosol. Hypoxanthine dehydrogenase (EC 1.17.1.4), encoded by xdhA and xdhB and xdhC.
- Phosphate + Xanthosine <-> Alpha-D-Ribose 1-phosphate + Xanthine in the cytosol. Purine-nucleoside phosphorylase (Xanthosine) (EC 2.4.2.1, 2.4.2.-), encoded by xapA.
- Guanosine + Phosphate <-> Guanine + Alpha-D-Ribose 1-phosphate in the cytosol. Purine-nucleoside phosphorylase (Guanosine) (EC 2.4.2.15, 2.4.2.1), encoded by xapA or deoD.
- Guanine + H2O + H+ -> Ammonium + Xanthine in the cytosol. Guanine deaminase (EC 3.5.4.3), encoded by guaD.
- H2O + NAD+ + Xanthine -> H+ + NADH + Urate in the cytosol. Xanthine dehydrogenase (EC 1.17.1.4), encoded by xdhA and xdhB and xdhC.
- 5-Phospho-alpha-D-ribose 1-diphosphate + Xanthine -> Diphosphate + Xanthosine 5'-phosphate in the cytosol. Xanthine phosphoribosyltransferase (EC 2.4.2.8, 2.4.2.22), encoded by gpt.
- H2O + Xanthosine 5'-phosphate -> Phosphate + Xanthosine in the cytosol. 5'-nucleotidase (XMP) (EC 3.1.3.5), encoded by surE.
- H2O + Xanthosine -> D-Ribose + Xanthine in the cytosol. Xanthosine hydrolase (EC 3.2.2.1), encoded by rihC.
- Guanine + 5-Phospho-alpha-D-ribose 1-diphosphate -> GMP + Diphosphate in the cytosol. Guanine phosphoribosyltransferase (EC 2.4.2.8, 2.4.2.7, 2.4.2.22), encoded by gpt or hpt.
- ATP + GMP <-> ADP + GDP in the cytosol. Guanylate kinase (GMP:ATP) (EC 2.7.4.8), encoded by gmk.
- GMP + H2O -> Guanosine + Phosphate in the cytosol. 5'-nucleotidase (GMP) (EC 3.1.3.5), encoded by surE.
- ATP + Guanosine -> ADP + GMP + H+ in the cytosol. Guanosine kinase (EC 2.7.1.73), encoded by gsk.
- Deoxyguanosine + Phosphate <-> 2-Deoxy-D-ribose 1-phosphate + Guanine in the cytosol. Purine-nucleoside phosphorylase (Deoxyguanosine) (EC 2.4.2.1, 2.4.2.4), encoded by xapA or deoD.
- Deoxyuridine + Phosphate <-> 2-Deoxy-D-ribose 1-phosphate + Uracil in the cytosol. Deoxyuridine phosphorylase (EC 2.4.2.3, 2.4.2.1, 2.4.2.4, 2.4.2.2), encoded by deoA or deoD.
- Deoxyadenosine + Phosphate <-> 2-Deoxy-D-ribose 1-phosphate + Adenine in the cytosol. Purine-nucleoside phosphorylase (Deoxyadenosine) (EC 2.4.2.1), encoded by deoD.
- Deoxyinosine + Phosphate <-> 2-Deoxy-D-ribose 1-phosphate + Hypoxanthine in the cytosol. Purine-nucleoside phosphorylase (Deoxyinosine) (EC 2.4.2.1, 2.4.2.4), encoded by xapA or deoD.
- Phosphate + Thymidine <-> 2-Deoxy-D-ribose 1-phosphate + Thymine in the cytosol. Thymidine phosphorylase (EC 2.4.2.4, 2.4.2.2), encoded by deoA.
- Hypoxanthine + 5-Phospho-alpha-D-ribose 1-diphosphate -> IMP + Diphosphate in the cytosol. Hypoxanthine phosphoribosyltransferase (Hypoxanthine) (EC 2.4.2.8), encoded by gpt or hpt.
- H2O + IMP -> Inosine + Phosphate in the cytosol. 5'-nucleotidase (IMP) (EC 3.1.3.5, 3.1.3.99), encoded by surE.
- H2O + Inosine -> Hypoxanthine + D-Ribose in the cytosol. Inosine hydrolase (EC 3.2.2.8, 3.2.2.2, 3.2.2.1), encoded by rihC.
- Inosine + Phosphate <-> Hypoxanthine + Alpha-D-Ribose 1-phosphate in the cytosol. Purine-nucleoside phosphorylase (Inosine) (EC 2.4.2.15, 2.4.2.1), encoded by xapA or deoD.
- Phosphate + Uridine <-> Alpha-D-Ribose 1-phosphate + Uracil in the cytosol. Pyrimidine-nucleoside phosphorylase (uracil) (EC 2.4.2.3, 2.4.2.2), encoded by udp.
- Adenosine + Phosphate <-> Adenine + Alpha-D-Ribose 1-phosphate in the cytosol. Purine-nucleoside phosphorylase (Adenosine) (EC 2.4.2.1), encoded by deoD.
- Adenine + 5-Phospho-alpha-D-ribose 1-diphosphate -> AMP + Diphosphate in the cytosol. Adenine phosphoribosyltransferase (EC 2.4.2.8, 2.4.2.7), encoded by apt.
- 5,6-dihydrouracil + NAD+ <-> H+ + NADH + Uracil in the cytosol. Dihydrouracil dehydrogenase (NAD) (EC 1.3.1.1), encoded by yeiA and yeiT.
- H+ + NADH + O2 + Uracil -> NAD+ + Ureidoacrylate peracid in the cytosol. Pyrimidine oxygenase, encoded by ycdM and ycdH.
- H2O + Ureidoacrylate peracid -> Carbamate + H+ + Peroxyaminoacrylate in the cytosol. Peroxyureidoacrylate hydrolase (EC 3.5.1.110), encoded by ycdL.
- Carbamate + 2 H+ -> CO2 + Ammonium in the cytosol. Carbamate deaminase (EC 4.2.1.104, 3.5.1.110), spontaneous (no gene).
- NADH + Peroxyaminoacrylate -> 3-Aminoacrylate + H2O + NAD+ in the cytosol. Peroxyaminoacrylate reductase, encoded by ycdK.
- 3-Aminoacrylate + H2O + H+ -> Malonate semialdehyde + Ammonium in the cytosol. 3-aminoacrylate hydrolase (EC 3.5.1.-), encoded by rarA.
- H+ + Malonate semialdehyde + NADPH -> 3-Hydroxypropanoate + NADP+ in the cytosol. Malonic semialdehyde reductase (EC 1.1.1.298, 1.1.1.-), encoded by ycdI or ydfG.
- 5-Phospho-alpha-D-ribose 1-diphosphate + Uracil -> Diphosphate + UMP in the cytosol. Uracil phosphoribosyltransferase (EC 2.4.2.9), encoded by upp.
- H2O + UMP -> Phosphate + Uridine in the cytosol. 5'-nucleotidase (UMP) (EC 3.1.3.5), encoded by surE or yjjG.
- GTP + Uridine -> GDP + H+ + UMP in the cytosol. Uridine kinase (GTP:Uridine) (EC 2.7.1.48), encoded by udk.
- ATP + UMP <-> ADP + UDP in the cytosol. UMP kinase (EC 2.7.4.4, 2.7.4.22, 2.7.4.14), encoded by cmk or pyrH.
- ATP + Inosine -> ADP + H+ + IMP in the cytosol. Insosine kinase (EC 2.7.1.73), encoded by gsk.
- 2 ATP + H+ -> P1,P4-Bis(5'-adenosyl) tetraphosphate + Diphosphate in the cytosol. Ap4A synthetase (EC 2.7.7), encoded by lysS.
- P1,P4-Bis(5'-adenosyl) tetraphosphate + H2O -> 2 ADP + 2 H+ in the cytosol. Ap4A hydrolase (EC 3.6.1.41), encoded by apaH.
- P1,P5-Bis(5'-adenosyl) pentaphosphate + H2O -> ADP + ATP + 2 H+ in the cytosol. Ap5A hydrolase (EC 3.6.1.61), encoded by apaH.
- ATP + H2O + H+ -> ITP + Ammonium in the cytosol. ATP amine hydrolysis (spontaneous) (EC 3.5.4.17, 3.5.4.18), spontaneous (no gene).
- AMP + ITP <-> ADP + IDP in the cytosol. Adentylate kinase (ITP), encoded by adk.
- H2O + ITP -> H+ + IDP + Phosphate in the cytosol. Nucleoside-triphosphatase (ITP) (EC 3.6.1.5), encoded by rsgA or yjjX.
- H2O + ITP -> H+ + IMP + Diphosphate in the cytosol. Nucleoside triphosphate pyrophosphorylase (itp) (EC 3.6.1.8, 3.6.1.-, 3.6.1.9), encoded by yggV.
- CMP + H2O -> Cytosine + Alpha-D-Ribose 5-phosphate in the cytosol. CMP nucleosidase (EC 3.2.2.10), no gene assigned.
- Cytosine + H2O + H+ -> Ammonium + Uracil in the cytosol. Cytosine deaminase (EC 3.5.4.1), encoded by codA.
- ATP + CMP <-> ADP + CDP in the cytosol. Cytidylate kinase (CMP) (EC 2.7.4.25, 2.7.4.14), encoded by cmk.
- ATP + CDP <-> ADP + CTP in the cytosol. Nucleoside-diphosphate kinase (ATP:CDP) (EC 2.7.4.6), encoded by ndk or adk.
- CTP + H2O -> CDP + H+ + Phosphate in the cytosol. Nucleoside-triphosphatase (CTP) (EC 3.6.1.5, 3.6.1.15), encoded by rsgA.
- CDP + Reduced thioredoxin -> DCDP + H2O + Oxidized thioredoxin in the cytosol. Ribonucleoside-diphosphate reductase (CDP) (EC 1.17.4.1), encoded by ((nrdA and nrdB) and trxA) or ((nrdA and nrdB) and trxC).
- ATP + DCMP <-> ADP + DCDP in the cytosol. Cytidylate kinase (dCMP) (EC 2.7.4.13, 2.7.4.14, 2.7.4.25), encoded by cmk.
- ATP + DCDP <-> ADP + DCTP in the cytosol. Nucleoside-diphosphate kinase (ATP:dCDP) (EC 2.7.4.6), encoded by adk or ndk.
- DCTP + H2O + H+ -> DUTP + Ammonium in the cytosol. DCTP deaminase (EC 3.5.4.13), encoded by dcd.
- DUTP + H2O -> DUMP + H+ + Diphosphate in the cytosol. DUTP diphosphatase (EC 3.6.1.-, 3.6.1.23, 3.6.1.9), encoded by dut or yfaO.
- DUMP + H2O -> Deoxyuridine + Phosphate in the cytosol. 5'-nucleotidase (dUMP) (EC 3.1.3.5, 3.1.3.89), encoded by yfbR or surE or yjjG.
- ATP + Deoxyuridine -> ADP + DUMP + H+ in the cytosol. Deoxyuridine kinase (ATP:Deoxyuridine) (EC 2.7.1.145, 2.7.1.21), encoded by tdk.
- DUMP + 5,10-Methylenetetrahydrofolate -> 7,8-Dihydrofolate + DTMP in the cytosol. Thymidylate synthase (EC 2.1.1.45), encoded by thyA.
- ATP + DTMP <-> ADP + DTDP in the cytosol. DTMP kinase (EC 2.7.4.13, 2.7.4.12, 2.7.4.9), encoded by tmk.
- ATP + DTDP <-> ADP + DTTP in the cytosol. Nucleoside-diphosphate kinase (ATP:dTDP) (EC 2.7.4.6), encoded by adk or ndk.
- DTTP + H2O -> DTMP + H+ + Diphosphate in the cytosol. Nucleoside triphosphate pyrophosphorylase (dttp) (EC 3.6.1.19, 3.6.1.9), encoded by mazG or yfaO.
- DTMP + H2O -> Phosphate + Thymidine in the cytosol. 5'-nucleotidase (dTMP) (EC 3.1.3.35, 3.1.3.89, 3.1.3.5), encoded by yfbR or surE or yjjG.
- ATP + Thymidine -> ADP + DTMP + H+ in the cytosol. Thymidine kinase (ATP:thymidine) (EC 2.7.1.145, 2.7.1.21), encoded by tdk.
- ATP + DUMP <-> ADP + DUDP in the cytosol. Uridylate kinase (dUMP) (EC 2.7.4.13, 2.7.4.4, 2.7.4.9), encoded by pyrH.
- ATP + DUDP <-> ADP + DUTP in the cytosol. Nucleoside-diphosphate kinase (ATP:dUDP) (EC 2.7.4.6), encoded by ndk or adk.
- DCTP + H2O -> DCMP + H+ + Diphosphate in the cytosol. Nucleoside triphosphate pyrophosphorylase (dctp) (EC 3.6.1.9, 3.6.1.12, 3.6.1.65), encoded by mazG or yfaO or nudG.
- DCMP + H2O -> Deoxycytidine + Phosphate in the cytosol. 5'-nucleotidase (dCMP) (EC 3.1.3.5, 3.1.3.89), encoded by surE or yfbR.
- Deoxycytidine + H2O + H+ -> Deoxyuridine + Ammonium in the cytosol. Deoxycytidine deaminase (EC 3.5.4.5), encoded by cdd.
- CDP + Glutaredoxin (reduced) -> DCDP + Glutaredoxin (oxidized) + H2O in the cytosol. Ribonucleoside-diphosphate reductase (CDP) (glutaredoxin), encoded by (grxA and (nrdE and nrdF)) or (grxC and (nrdE and nrdF)) or (ydhD and (nrdE and nrdF)) or (grxB and (nrdE and nrdF)).
- CTP + H2O -> CMP + H+ + Diphosphate in the cytosol. Nucleoside triphosphate pyrophosphorylase (ctp) (EC 3.6.1.8, 3.6.1.9, 3.6.1.65), encoded by nudG or mazG.
- CTP + 2 Flavodoxin reduced + 2 H+ -> DCTP + 2 Flavodoxin semi oxidized + H2O in the cytosol. Ribonucleoside-triphosphate reductase (CTP) (flavodoxin), encoded by (fldA and fpr and nrdD and nrdG) or (fldB and fpr and nrdD and nrdG) or (fldA and nrdD) or (fldB and nrdD).
- P1,P4-Bis(5'-guanosyl) tetraphosphate + H2O -> 2 GDP + 2 H+ in the cytosol. Gp4G hydrolase, encoded by apaH.
- GTP + H2O + H+ -> Ammonium + XTP in the cytosol. GTP amine hydrolysis (spontaneous), spontaneous (no gene).
- H2O + XTP -> H+ + Phosphate + XDP in the cytosol. Nucleoside-triphosphatase (XTP) (EC 3.6.1), encoded by yjjX.
- H2O + XTP -> H+ + Diphosphate + Xanthosine 5'-phosphate in the cytosol. Nucleoside triphosphate pyrophosphorylase (xtp) (EC 3.6.1.66, 3.6.1.-), encoded by yggV.
- GTP -> 3',5'-Cyclic GMP + Diphosphate in the cytosol. Guanylate cyclase (EC 4.6.1.2, 4.6.1.1), no gene assigned.
- 3',5'-Cyclic GMP + H2O -> GMP + H+ in the cytosol. 3',5'-cyclic-nucleotide phosphodiesterase (EC 3.1.4.35, 3.1.4.17), encoded by dos.
- ATP + GDP <-> ADP + GTP in the cytosol. Nucleoside-diphosphate kinase (ATP:GDP) (EC 2.7.4.6), encoded by adk or ndk.
- ATP + UDP <-> ADP + UTP in the cytosol. Nucleoside-diphosphate kinase (ATP:UDP) (EC 2.7.4.6), encoded by adk or ndk.
- H2O + UTP -> H+ + Diphosphate + UMP in the cytosol. Nucleoside triphosphate pyrophosphorylase (utp) (EC 3.6.1.8, 3.6.1.9), encoded by mazG.
- 2 Flavodoxin reduced + 2 H+ + UTP -> DUTP + 2 Flavodoxin semi oxidized + H2O in the cytosol. Ribonucleoside-triphosphate reductase (UTP) (flavodoxin), encoded by (fldA and fpr and nrdD and nrdG) or (fldB and fpr and nrdD and nrdG) or (fldA and nrdD) or (fldB and nrdD).
- H2O + Xanthosine 5'-phosphate -> Phosphate + Xanthosine in the periplasm. 5'-nucleotidase (XMP) (EC 3.1.3.5), encoded by ushA or aphA.
- H2O + IMP -> Inosine + Phosphate in the periplasm. 5'-nucleotidase (IMP) (EC 3.1.3.5, 3.1.3.99), encoded by ushA or aphA.
- DIMP C10H12N4O7P + H2O -> Deoxyinosine + Phosphate in the periplasm. 5'-nucleotidase (dIMP) (periplasm), encoded by ushA or aphA.
- DUMP + H2O -> Deoxyuridine + Phosphate in the periplasm. 5'-nucleotidase (dUMP) (EC 3.1.3.5, 3.1.3.89), encoded by ushA or aphA.
- H2O + UMP -> Phosphate + Uridine in the periplasm. 5'-nucleotidase (UMP) (EC 3.1.3.5), encoded by ushA or aphA.
- DCMP + H2O -> Deoxycytidine + Phosphate in the periplasm. 5'-nucleotidase (dCMP) (EC 3.1.3.5, 3.1.3.89), encoded by ushA or aphA.
- CMP + H2O -> Cytidine + Phosphate in the cytosol. 5'-nucleotidase (CMP) (EC 3.1.3.5, 3.1.3.91), encoded by surE.
- Cytidine + H2O + H+ -> Ammonium + Uridine in the cytosol. Cytidine deaminase (EC 3.5.4.5), encoded by cdd.
- Cytidine + GTP -> CMP + GDP + H+ in the cytosol. Cytidine kinase (GTP) (EC 2.7.1.48, 2.7.1.213), encoded by udk.
- CMP + H2O -> Cytidine + Phosphate in the periplasm. 5'-nucleotidase (CMP) (EC 3.1.3.5, 3.1.3.91), encoded by ushA or aphA.
- DTMP + H2O -> Phosphate + Thymidine in the periplasm. 5'-nucleotidase (dTMP) (EC 3.1.3.35, 3.1.3.89, 3.1.3.5), encoded by ushA or aphA.
- DAMP + H2O -> Deoxyadenosine + Phosphate in the periplasm. 5'-nucleotidase (dAMP) (EC 3.1.3.5, 3.1.3.89), encoded by ushA or aphA.
- AMP + H2O -> Adenosine + Phosphate in the cytosol. 5'-nucleotidase (AMP) (EC 3.1.3.5), encoded by surE.
- Adenosine + H2O + H+ -> Inosine + Ammonium in the cytosol. Adenosine deaminase (EC 3.5.4.4), encoded by add.
- Adenosine + ATP -> ADP + AMP + H+ in the cytosol. Adenosine kinase (EC 2.7.1.74, 2.7.1.20), encoded by adk.
- ATP + H+ + Nicotinate D-ribonucleotide <-> Deamino-NAD+ + Diphosphate in the cytosol. Nicotinate-nucleotide adenylyltransferase (EC 2.7.7.18, 2.7.7.1), encoded by nadD.
- AMP + H2O -> Adenosine + Phosphate in the periplasm. 5'-nucleotidase (AMP) (EC 3.1.3.5), encoded by ushA or aphA.
- DGMP + H2O -> Deoxyguanosine + Phosphate in the periplasm. 5'-nucleotidase (dGMP) (EC 3.1.3.5, 3.1.3.89), encoded by ushA or aphA.
- GMP + H2O -> Guanosine + Phosphate in the periplasm. 5'-nucleotidase (GMP) (EC 3.1.3.5), encoded by ushA or aphA.
- ATP + H2O -> AMP + H+ + Diphosphate in the cytosol. Nucleoside triphosphate pyrophosphorylase (atp) (EC 3.6.1.8, 3.6.1.9), encoded by mazG.
- GTP + H2O -> GDP + H+ + Phosphate in the cytosol. Nucleoside-triphosphatase (GTP) (EC 3.6.1.5, 3.6.5.5, 3.6.1.15, 3.6.5.3, 3.6.5.1, 3.6.5.2, 3.6.5.6, 3.6.5.4), encoded by rsgA.
- GTP + H2O -> GDP + H+ + Phosphate in the periplasm. Nucleoside-triphosphatase (GTP) (periplasm) (EC 3.6.1.5, 3.6.5.5, 3.6.1.15, 3.6.5.3, 3.6.5.1, 3.6.5.2, 3.6.5.6, 3.6.5.4), encoded by appA.
- GTP + H2O -> GMP + H+ + Diphosphate in the cytosol. Nucleoside triphosphate pyrophosphorylase (gtp) (EC 3.6.1.8, 3.6.1.-, 3.6.1.9), encoded by mutT or mazG.
- GTP + H2O -> Guanosine + Inorganic triphosphate in the cytosol. Nucleoside triphosphate tripolyhydrolase, encoded by dgt.
- ADP + Glutaredoxin (reduced) -> DADP + Glutaredoxin (oxidized) + H2O in the cytosol. Ribonucleoside-diphosphate reductase (ADP) (glutaredoxin), encoded by (grxB and (nrdE and nrdF)) or (grxC and (nrdE and nrdF)) or (ydhD and (nrdE and nrdF)) or (grxA and (nrdE and nrdF)).
- ATP + DAMP <-> ADP + DADP in the cytosol. Deoxyadenylate kinase (EC 2.7.4.11, 2.7.4.13, 2.7.4.3), encoded by adk.
- ATP + DADP <-> ADP + DATP in the cytosol. Nucleoside-diphosphate kinase (ATP:dADP) (EC 2.7.4.6), encoded by adk or ndk.
- DATP + H2O + H+ -> DITP(4-) + Ammonium in the cytosol. DATP amine hydrolysis (spontaneous), spontaneous (no gene).
- DITP(4-) + H2O -> DIDP; 2'-deoxyinosine-5'-diphosphate(3-) + H+ + Phosphate in the cytosol. Nucleoside-triphosphatase (dITP), encoded by yjjX.
- DITP(4-) + H2O -> DIMP C10H12N4O7P + H+ + Diphosphate in the cytosol. Nucleoside triphosphate pyrophosphorylase (ditp) (EC 3.6.1.66, 3.6.1.-), encoded by yggV.
- DIMP C10H12N4O7P + H2O -> Deoxyinosine + Phosphate in the cytosol. 5'-nucleotidase (dIMP), encoded by yfbR or surE.
- DATP + H2O -> DAMP + H+ + Diphosphate in the cytosol. Nucleoside triphosphate pyrophosphorylase (datp) (EC 3.6.1.19, 3.6.1.9), encoded by mazG or nudB.
- DAMP + H2O -> Deoxyadenosine + Phosphate in the cytosol. 5'-nucleotidase (dAMP) (EC 3.1.3.5, 3.1.3.89), encoded by yfbR or surE.
- Deoxyadenosine + H2O + H+ -> Deoxyinosine + Ammonium in the cytosol. Deoxyadenosine deaminase (EC 3.5.4.4), encoded by add.
- GDP + Reduced thioredoxin -> DGDP + H2O + Oxidized thioredoxin in the cytosol. Ribonucleoside-diphosphate reductase (GDP) (EC 1.17.4.1), encoded by ((nrdA and nrdB) and trxA) or ((nrdA and nrdB) and trxC).
- ATP + DGMP <-> ADP + DGDP in the cytosol. Deoxyguanylate kinase (dGMP:ATP) (EC 2.7.4.13, 2.7.4.12, 2.7.4.8), encoded by gmk.
- ATP + DGDP <-> ADP + DGTP in the cytosol. Nucleoside-diphosphate kinase (ATP:dGDP) (EC 2.7.4.6), encoded by adk or ndk.
- DGTP + H2O -> DGMP + H+ + Diphosphate in the cytosol. Nucleoside triphosphate pyrophosphorylase (dgtp) (EC 3.6.1.-, 3.6.1.19, 3.6.1.9), encoded by mutT or mazG.
- DGMP + H2O -> Deoxyguanosine + Phosphate in the cytosol. 5'-nucleotidase (dGMP) (EC 3.1.3.5, 3.1.3.89), encoded by yfbR or surE.
- DGTP + H2O -> Deoxyguanosine + Inorganic triphosphate in the cytosol. Nucleoside triphosphate tripolyhydrolase (EC 3.1.5.1), encoded by dgt.
- GDP + Glutaredoxin (reduced) -> DGDP + Glutaredoxin (oxidized) + H2O in the cytosol. Ribonucleoside-diphosphate reductase (GDP) (glutaredoxin), encoded by (grxA and (nrdE and nrdF)) or (grxC and (nrdE and nrdF)) or (grxB and (nrdE and nrdF)) or (ydhD and (nrdE and nrdF)).
- Reduced thioredoxin + UDP -> DUDP + H2O + Oxidized thioredoxin in the cytosol. Ribonucleoside-diphosphate reductase (UDP) (EC 1.17.4.1), encoded by ((nrdA and nrdB) and trxA) or ((nrdA and nrdB) and trxC).
- Glutaredoxin (reduced) + UDP -> DUDP + Glutaredoxin (oxidized) + H2O in the cytosol. Ribonucleoside-diphosphate reductase (UDP) (glutaredoxin), encoded by (grxA and (nrdE and nrdF)) or (grxB and (nrdE and nrdF)) or (grxC and (nrdE and nrdF)) or (ydhD and (nrdE and nrdF)).
- ATP + 2 Flavodoxin reduced + 2 H+ -> DATP + 2 Flavodoxin semi oxidized + H2O in the cytosol. Ribonucleoside-triphosphate reductase (ATP) (flavodoxin), encoded by (fldA and fpr and nrdD and nrdG) or (fldB and fpr and nrdD and nrdG) or (fldA and nrdD) or (fldB and nrdD).
- 2 Flavodoxin reduced + GTP + 2 H+ -> DGTP + 2 Flavodoxin semi oxidized + H2O in the cytosol. Ribonucleoside-triphosphate reductase (GTP) (flavodoxin), encoded by (fldA and fpr and nrdD and nrdG) or (fldB and fpr and nrdD and nrdG) or (fldA and nrdD) or (fldB and nrdD).
- ADP + Reduced thioredoxin -> DADP + H2O + Oxidized thioredoxin in the cytosol. Ribonucleoside-diphosphate reductase (ADP) (EC 1.17.4.1), encoded by ((nrdA and nrdB) and trxC) or ((nrdA and nrdB) and trxA).